Organism: Homo sapiens

Regulation collected from pathway and interaction resources:
- SP1 (Transcription factor Sp1) represses transcription of [this gene product] [ExTRI, GEREDB, TRRUST, DoRothEA confidence D; PMID 11299224]
- 5957 acts on [this gene product] [Guide2Pharma; PMID 12213051]

Intercellular roles and location: cell surface, extracellular, intracellular, ion channel, plasma membrane, receptor, transmembrane, transporter

Target: P2RX4
Identifier: Q99571
Protein name: P2X purinoceptor 4